One subsystem of iAF987, a genome-scale metabolic model of Geobacter metallireducens GS-15: 3 reactions.

reaction | equation | compartment | EC | gene rule | PMID
Geobacter metallireducens biomass objective function (iAF987) - WT - with 79.20 GAM estimate | 0.000223 10-Formyltetrahydrofolate [cytosol] + 0.000223 2-Demethylmenaquinol 8 [cytosol] + 2.5e-05 [2Fe-2S] iron-sulfur cluster [cytosol] + 0.000248 [4Fe-4S] iron-sulfur cluster [cytosol] + 0.000223 5-Methyltetrahydrofolate [cytosol] + 0.000279 Acetyl-CoA [cytosol] + 0.000223 Adenosylcobalamin [cytosol] + 0.49649 L-Alanine [cytosol] + 0.000223 S-Adenosyl-L-methionine [cytosol] + 0.28589 L-Arginine [cytosol] + 0.23298 L-Asparagine [cytosol] + 0.23298 L-Aspartate [cytosol] + 79.2987 ATP [cytosol] + 0.000116 Bis-molybdopterin guanine dinucleotide [cytosol] + 2e-06 Biotin [cytosol] + 0.004954 Calcium [cytosol] + 0.000223 Chorismate [cytosol] + 0.004954 Chloride [cytosol] + 0.00122 Cardiolipin (tetratetradecanoyl, n-C14:0) [periplasm] + 0.003683 Cardiolipin (tetrahexadecanoyl, n-C16:0) [periplasm] + 0.005393 Cardiolipin (tetrahexadec-9-enoyl, n-C16:1) [periplasm] + 0.000215 Cardiolipin (tetraoctadec-11-enoyl, n-C18:1) [periplasm] + 0.000168 CoA [cytosol] + 2.4e-05 Co2+ [cytosol] + 0.075407 CTP [cytosol] + 0.000675 Copper [cytosol] + 0.088513 L-Cysteine [cytosol] + 0.032312 DATP [cytosol] + 0.047392 DCTP [cytosol] + 0.047392 DGTP [cytosol] + 0.032312 DTTP [cytosol] + 0.000223 FAD [cytosol] + 0.013822 Fe2+ [cytosol] + 0.254349 L-Glutamine [cytosol] + 0.254349 L-Glutamate [cytosol] + 0.592125 Glycine [cytosol] + 0.185024 Glycogen [cytosol] + 0.013207 4-Amino-4-deoxy-L-arabinose modified core oligosaccharide lipid A (G. metallireducens, variant 1) [extracellular space] + 0.121489 GTP [cytosol] + 74.0306 H2O [cytosol] + 0.000223 Heme O [cytosol] + 0.091566 L-Histidine [cytosol] + 0.2808 L-Isoleucine [cytosol] + 0.18579 Potassium [cytosol] + 0.43545 L-Leucine [cytosol] + 0.33167 L-Lysine [cytosol] + 3.1e-05 Malonyl CoA [cytosol] + 0.14854 L-Methionine [cytosol] + 0.008257 Magnesium [cytosol] + 0.000223 5,10-Methylenetetrahydrofolate [cytosol] + 0.000658 Manganese [cytosol] + 7e-06 Molybdate [cytosol] + 7e-06 Molybdopterin guanine dinucleotide [cytosol] + 0.000223 Menaquinol 8 [cytosol] + 0.001614 Two linked disacharide tripeptide murein units (uncrosslinked, middle of chain) [periplasm] + 0.000726 Two disacharide linked murein units, tripeptide crosslinked tetrapeptide (A2pm->D-ala) (middle of chain) [periplasm] + 0.006457 Two linked disacharide tetrapeptide murein units (uncrosslinked, middle of chain) [periplasm] + 0.006538 Two disacharide linked murein units, tetrapeptide corsslinked tetrapeptide (A2pm->D-ala) (middle of chain) [periplasm] + 0.000807 Three disacharide linked murein units (tetrapeptide crosslinked tetrapeptide (A2pm->D-ala) & tetrapeptide corsslinked tetrapeptide (A2pm->D-ala)) (middle of chain) [periplasm] + 0.001787 NAD+ [cytosol] + 4.5e-05 NADH [cytosol] + 0.000112 NADP+ [cytosol] + 0.000335 NADPH [cytosol] + 0.012386 Ammonium [cytosol] + 0.000307 Nickel [cytosol] + 0.005125 Phosphatidylethanolamine (ditetradecanoyl, n-C14:0) [cytosol] + 0.013178 Phosphatidylethanolamine (ditetradecanoyl, n-C14:0) [periplasm] + 0.015467 Phosphatidylethanolamine (dihexadecanoyl, n-C16:0) [cytosol] + 0.039773 Phosphatidylethanolamine (dihexadecanoyl, n-C16:0) [periplasm] + 0.022649 Phosphatidylethanolamine (dihexadec-9enoyl, n-C16:1) [cytosol] + 0.058241 Phosphatidylethanolamine (dihexadec-9enoyl, n-C16:1) [periplasm] + 0.002327 Phosphatidylethanolamine (dioctadec-11-enoyl, n-C18:1) [cytosol] + 0.000905 Phosphatidylethanolamine (dioctadec-11-enoyl, n-C18:1) [periplasm] + 0.002372 Phosphatidylglycerol (ditetradecanoyl, n-C14:0) [cytosol] + 0.002021 Phosphatidylglycerol (ditetradecanoyl, n-C14:0) [periplasm] + 0.007159 Phosphatidylglycerol (dihexadecanoyl, n-C16:0) [cytosol] + 0.006098 Phosphatidylglycerol (dihexadecanoyl, n-C16:0) [periplasm] + 0.010483 Phosphatidylglycerol (dihexadec-9-enoyl, n-C16:1) [cytosol] + 0.00893 Phosphatidylglycerol (dihexadec-9-enoyl, n-C16:1) [periplasm] + 0.000357 Phosphatidylglycerol (dioctadec-11-enoyl, n-C18:1) [cytosol] + 0.000419 Phosphatidylglycerol (dioctadec-11-enoyl, n-C18:1) [periplasm] + 0.179062 L-Phenylalanine [cytosol] + 0.000223 Protoheme [cytosol] + 0.213653 L-Proline [cytosol] + 0.030683 Putrescine [cytosol] + 0.000223 Pyridoxal 5'-phosphate [cytosol] + 0.000223 Riboflavin [cytosol] + 0.208566 L-Serine [cytosol] + 0.000223 Siroheme [cytosol] + 0.004129 Sulfate [cytosol] + 0.00607 Spermidine [cytosol] + 9.8e-05 Succinyl-CoA [cytosol] + 0.000223 5,6,7,8-Tetrahydrofolate [cytosol] + 0.000223 Thiamine diphosphate [cytosol] + 0.245193 L-Threonine [cytosol] + 0.054939 L-Tryptophan [cytosol] + 0.13328 L-Tyrosine [cytosol] + 5.5e-05 Undecaprenyl diphosphate [cytosol] + 0.081392 UTP [cytosol] + 0.408993 L-Valine [cytosol] + 0.000325 Zinc [cytosol] -> 79.2 ADP [cytosol] + 79.2 H+ [cytosol] + 79.1959 Phosphate [cytosol] + 0.536443 Diphosphate [cytosol] | several | - | - | -
Geobacter metallireducens biomass objective function (iAF987) - core - with 79.20 GAM estimate | 0.000223 10-Formyltetrahydrofolate [cytosol] + 2.5e-05 [2Fe-2S] iron-sulfur cluster [cytosol] + 0.00025 [4Fe-4S] iron-sulfur cluster [cytosol] + 0.5142 L-Alanine [cytosol] + 0.000223 S-Adenosyl-L-methionine [cytosol] + 0.2961 L-Arginine [cytosol] + 0.2413 L-Asparagine [cytosol] + 0.2413 L-Aspartate [cytosol] + 79.3028 ATP [cytosol] + 2e-06 Biotin [cytosol] + 0.005048 Calcium [cytosol] + 0.005048 Chloride [cytosol] + 0.000168 CoA [cytosol] + 2.4e-05 Co2+ [cytosol] + 0.0785 CTP [cytosol] + 0.000687 Copper [cytosol] + 0.09168 L-Cysteine [cytosol] + 0.03363 DATP [cytosol] + 0.04933 DCTP [cytosol] + 0.04933 DGTP [cytosol] + 0.03363 DTTP [cytosol] + 0.000223 FAD [cytosol] + 0.014083 Fe2+ [cytosol] + 0.2634 L-Glutamine [cytosol] + 0.2634 L-Glutamate [cytosol] + 0.6133 Glycine [cytosol] + 0.1265 GTP [cytosol] + 73.846 H2O [cytosol] + 0.09484 L-Histidine [cytosol] + 0.2908 L-Isoleucine [cytosol] + 0.1893 Potassium [cytosol] + 0.02337 KDO(2)-lipid IV(A) [extracellular space] + 0.451 L-Leucine [cytosol] + 0.3435 L-Lysine [cytosol] + 0.1538 L-Methionine [cytosol] + 0.008413 Magnesium [cytosol] + 0.000223 5,10-Methylenetetrahydrofolate [cytosol] + 0.00067 Manganese [cytosol] + 7e-06 Molybdate [cytosol] + 7e-06 Molybdopterin guanine dinucleotide [cytosol] + 0.000223 Menaquinol 8 [cytosol] + 0.01638 Two disacharide linked murein units, pentapeptide crosslinked tetrapeptide (A2pm->D-ala) (middle of chain) [periplasm] + 0.001787 NAD+ [cytosol] + 0.000112 NADP+ [cytosol] + 0.01262 Ammonium [cytosol] + 0.000313 Nickel [cytosol] + 0.03673 Phosphatidylethanolamine (dihexadecanoyl, n-C16:0) [cytosol] + 0.06821 Phosphatidylethanolamine (dihexadecanoyl, n-C16:0) [periplasm] + 0.04192 Phosphatidylethanolamine (dihexadec-9enoyl, n-C16:1) [cytosol] + 0.07785 Phosphatidylethanolamine (dihexadec-9enoyl, n-C16:1) [periplasm] + 0.1855 L-Phenylalanine [cytosol] + 0.000223 Protoheme [cytosol] + 0.2213 L-Proline [cytosol] + 0.000223 Pyridoxal 5'-phosphate [cytosol] + 0.000223 Riboflavin [cytosol] + 0.216 L-Serine [cytosol] + 0.000223 Siroheme [cytosol] + 0.004206 Sulfate [cytosol] + 0.000223 5,6,7,8-Tetrahydrofolate [cytosol] + 0.000223 Thiamine diphosphate [cytosol] + 0.2539 L-Threonine [cytosol] + 0.0569 L-Tryptophan [cytosol] + 0.138 L-Tyrosine [cytosol] + 5.5e-05 Undecaprenyl diphosphate [cytosol] + 0.08473 UTP [cytosol] + 0.4236 L-Valine [cytosol] + 0.000331 Zinc [cytosol] -> 79.2 ADP [cytosol] + 79.2 H+ [cytosol] + 79.1958 Phosphate [cytosol] + 0.5584 Diphosphate [cytosol] | several | - | - | - Closed in the default model.
ATP maintenance requirement | ATP + H2O -> ADP + H+ + Phosphate | cytosol | 3.6.1.5, 3.6.3.34, 3.6.3.20, 3.6.3.53, 3.6.3.8, 3.6.3.32, 3.6.4.12, 3.6.3.48, 3.6.3.40, 3.6.3.9, 3.6.3.23, 3.6.3.22, 3.6.3.54, 3.6.3.1, 3.6.1.8, 3.6.3.29, 3.6.3.17, 3.6.3.50, 3.6.3.39, 3.6.3.19, 3.6.3.4, 3.6.3.35, 3.6.3.16, 3.6.4.4, 3.6.3.37, 3.6.4.8, 3.6.3.31, 3.6.3.6, 3.6.4.5, 3.6.3.52, 3.6.3.2, 3.6.3.14, 3.6.3.51, 3.6.3.25, 3.6.3.38, 3.6.3.33, 3.6.3.43, 3.6.4.10, 3.6.4.13, 3.6.3.3, 3.6.3.10, 3.6.3.24, 3.6.3.44, 3.6.3.15, 3.6.3.5, 3.6.1.3, 3.6.1.15, 3.6.4.2, 3.6.4.3, 3.6.3.42, 3.6.3.11, 3.6.3.28, 3.6.3.30, 3.6.4.1, 3.6.4.11, 3.6.3.47, 3.6.4.6, 3.6.3.36, 3.6.3.21, 3.6.3.12, 3.6.3.18, 3.6.3.26, 3.6.3.27, 3.6.3.7, 3.6.4.9, 3.6.4.7, 3.6.3.46, 3.6.3.41, 3.6.3.49 | none (spontaneous) | -

Subsystem: Biomass and maintenance functions